a 1,2-diacyl-3-O-[alpha-D-galactosyl-(1->6)-beta-D-galactosyl]-sn-glycerol + H2O = 1-acyl-3-O-[alpha-D-galactosyl-(1->6)-beta-D-galactosyl]-sn-glycerol + a fatty acid + H(+)
Rhea reaction RHEA:78083

Left side:
- a 1,2-diacyl-3-O-[alpha-D-galactosyl-(1->6)-beta-D-galactosyl]-sn-glycerol [3-[α-D-galactosyl-(1→6)-β-D-galactosyl]-1,2-diacyl-sn-glycerol]: CHEBI:28396; formula C17H26O15R2, charge 0; SMILES [1*]C(=O)OC[C@H](CO[C@@H]1O[C@H](CO[C@H]2O[C@H](CO)[C@H](O)[C@H](O)[C@H]2O)[C@H](O)[C@H](O)[C@H]1O)OC([2*])=O
- H2O [water]: CHEBI:15377; formula H2O, charge 0; SMILES O
Right side:
- 1-acyl-3-O-[alpha-D-galactosyl-(1->6)-beta-D-galactosyl]-sn-glycerol [1-acyl-3-O-[α-D-galactosyl-(1→6)-β-D-galactosyl]-sn-glycerol]: CHEBI:228239; formula C16H27O14R, charge 0; SMILES [2*]C(=O)OC[C@@H](O)CO[C@@H]1O[C@H](CO[C@H]2O[C@H](CO)[C@H](O)[C@H](O)[C@H]2O)[C@H](O)[C@H](O)[C@H]1O
- a fatty acid [fatty acid anion]: CHEBI:28868; formula CO2R, charge -1; SMILES *C(=O)[O-]
- H(+) [hydron]: CHEBI:15378; formula H, charge 1; SMILES [H+]
Reaction SMILES (left to right): [1*]C(=O)OC[C@H](CO[C@@H]1O[C@H](CO[C@H]2O[C@H](CO)[C@H](O)[C@H](O)[C@H]2O)[C@H](O)[C@H](O)[C@H]1O)OC([2*])=O.[H]O[H]>>[2*]C(=O)OC[C@@H](O)CO[C@@H]1O[C@H](CO[C@H]2O[C@H](CO)[C@H](O)[C@H](O)[C@H]2O)[C@H](O)[C@H](O)[C@H]1O.*C(=O)[O-].[H+]
Status: preliminary, chemically balanced.
Specific form of: a 1,2-diacyl-3-O-[alpha-D-galactosyl-(1->6)-beta-D-galactosyl]-sn-glycerol + H2O = acyl-3-O-[alpha-D-galactosyl-(1->6)-beta-D-galactosyl]-sn-glycerol + a fatty acid + H(+) (RHEA:48372)
